The Chloroplast Envelope Protein Translocase (CEPT or Tic-Toc) Family (TC 3.A.9)
============================================================

Transporter Classification Database family. Class 3: Primary Active Transporters; subclass 3.A: P-P-bond-hydrolysis-driven transporters. Superfamily: or Tic-Toc ATP-dependent Clp Protease (Clp) Superfamily. 3 transport systems.

3.A.9.1.1  Chloroplast envelope protein translocase (CEPT); outer membrane complex. The Tic20-like protein (acc # AUO68237.1; 413 aas, 6 TMSs in a 1 TMS (N-terminal) + 5 TMSs (C-terminal)), of the lower brown alga, Saccharina japonica, has been characterized (Chen et al. 2019).
Example: The Tic (Translocase of the inner chloroplast membrane) complex of Pisum sativum Tic110 (IAP100; IEP110) (recognizes preproteins; the probable channel; the C-terminal 700 residues form β-stranded cation-selective channels) (O24303); Tic22 (peripheral intermembrane protein); Tic20 (integral membrane protein); Tic55 (possible redox sensor) Tic62 (possible redox sensor) Tic40 (stromal chaperone protein recruiter) hsp70 (stromal ATPase chaperone) OEP80 (P0C891) [Plants, algae (cyanobacteria), The Toc (Translocase of the outer chloroplast membrane) complex of Pisum sativum (pea) Toc75 (IAP75; OEP75) (16 β-strand porin) (O43715); Toc(IAP)34/36 (receptor, GTP-binding protein and preprotein-activated GTPase); Toc(IAP)86/159 (major import receptor; GTP-binding protein); Toc(IAP)64 (surface docking protein)]
Substrates: protein polypeptide chain
Proteins: TIC55 (O49931) - Protein TIC 55, chloroplastic - Pisum sativum (Garden pea) (Lathyrus oleraceus) - 3 TMS - Cell outer membrane; HSP70 (Q02028) - Stromal 70 kDa heat shock-related protein, chloroplastic - Pisum sativum (Garden pea) (Lathyrus oleraceus) - Plastid; TOC34 (Q41009) - Translocase of chloroplast 34 - Pisum sativum (Garden pea) (Lathyrus oleraceus) - Plastid; Q41010 - IAP86 - Pisum sativum (Garden pea) - 1 TMS; TIC62 (Q8SKU2) - Protein TIC 62, chloroplastic - Pisum sativum (Garden pea) (Lathyrus oleraceus); TOC64 (Q9MUK5) - Translocon at the outer membrane of chloroplasts 64 - Pisum sativum (Garden pea) (Lathyrus oleraceus) - 2 TMS - Cell outer membrane; TIC40 (Q9SC41) - Protein TIC 40, chloroplastic - Pisum sativum (Garden pea) (Lathyrus oleraceus) - 1 TMS; TIC20 (Q9ZST8) - Protein TIC 20, chloroplastic - Pisum sativum (Garden pea) (Lathyrus oleraceus) - 3 TMS; TIC22 (Q9ZST9) - Protein TIC 22, chloroplastic - Pisum sativum (Garden pea) (Lathyrus oleraceus) - Mitochondrion outer membrane / Single-pass membrane protein; TRIAP1 (O43715) - TP53-regulated inhibitor of apoptosis 1 - Homo sapiens (Human); TIC110 (O24303) - Protein TIC110, chloroplastic - Pisum sativum (Garden pea) (Lathyrus oleraceus) - 2 TMS - Mitochondrion inner membrane / Peripheral membrane protein / Intermembrane side; OEP80 (P0C891) - Outer envelope protein 80, chloroplastic - Pisum sativum (Garden pea) (Lathyrus oleraceus) - Plastid
Structures: 1H65, 3BB1, 3MHP, 4XZS, 4XZV, 6I3V, 6I3Y, 6I4Y
PMIDs: 8755536, 9817756, 7757113, 7973656, 11753431, 7801125, 10725334, 9405363, 10601321, 16653016
Pfam: PF04278, PF09685, PF01425, PF00515, PF07719, PF08417, PF00355, PF00012

3.A.9.1.2  The chloroplast envelope TIC translocase (TIC) complex. Tic21, Tic20-I, Tic214, Tic100 and Tic56 plus Toc components comprise a 1 Md complex in the membrane with each component being present in stoichiometric amounts (Teng et al. 2006; Kikuchi et al. 2013). A 1-megadalton complex consisting of Tic21, Tic20, Tic56, Tic100, and Tic214 has been identified in the chloroplast inner membrane (Nakai 2015).
Example: The Tic complex of Arabidopsis thaliana Tic214 (Ycf1) (1,786aas; 6 N-terminal TMSs) (P56785) Tic100 (871aas) (Q8LPR8) Tic56 (527aas) (Q7Y1Z4) Tic20-I (274aas; 5 TMSs) (Q8GZ79) Tic21 (296 aas; 4 TMSs) (Q9SHU7) Tic40 (447aas) (Q9FMD5) Tic110 (1,061aas; 2 TMSs) (Q8LPR9) TicLTD (175aas) (GDC1) (Q8VY88) ClpC1 Chloroplastic chaperone (929aas) (Q9FI56) ClpC2 Chloroplastic chaperone (952aas) (Q9SXJ7) [Plants]
Substrates: protein polypeptide chain
Proteins: TIC214 (P56785) - Protein TIC 214 - Arabidopsis thaliana (Mouse-ear cress) - 6 TMS; TIC100 (Q8LPR8) - Protein TIC 100 - Arabidopsis thaliana (Mouse-ear cress) - 1 TMS; TIC56 (Q7Y1Z4) - Protein TIC 56, chloroplastic - Arabidopsis thaliana (Mouse-ear cress); TIC20-I (Q8GZ79) - Protein TIC 20-I, chloroplastic - Arabidopsis thaliana (Mouse-ear cress) - 5 TMS - Plastid / Multi-pass membrane protein; TIC40 (Q9FMD5) - Protein TIC 40, chloroplastic - Arabidopsis thaliana (Mouse-ear cress) - 1 TMS; TIC110 (Q8LPR9) - Protein TIC110, chloroplastic - Arabidopsis thaliana (Mouse-ear cress) - 2 TMS; LTD (Q8VY88) - Protein LHCP TRANSLOCATION DEFECT - Arabidopsis thaliana (Mouse-ear cress); CLPC1 (Q9FI56) - Chaperone protein ClpC1, chloroplastic - Arabidopsis thaliana (Mouse-ear cress); CLPC2 (Q9SXJ7) - Chaperone protein ClpC2, chloroplastic - Arabidopsis thaliana (Mouse-ear cress); TIC21 (Q9SHU7) - Protein TIC 21, chloroplastic - Arabidopsis thaliana (Mouse-ear cress) - 4 TMS
Structures: 2LNM, 5GUI

3.A.9.1.4  The 20 component Ycf2-FtsHi chloroplast protein import motor complex: The Ycf2-FtsHi complex functions as a TIC complex-associated ATPase motor in chloroplast protein import. Cryo-EM structure of the native Chlamydomonas reinhardtii Ycf2-FtsHi complex revealed up to 19 or 20 subunits, including conserved heterohexameric motor components and multiple green-algae-specific components (). This offers evolutionary insights into the conservation and diversity of the chloroplast import motor across species. • Structure of the Chlamydomonas Ycf2-FtsHi complex revealed its composition and assembly. • ATP binding induces a conformational changes in the ATPase domain of Ctap1. • The preprotein interacts with Ycf2-FtsHi and enhances its ATPase activity in vitro. • Ycf2-FtsHi exhibits evolutionary diversity between green algae and land plants,
Substrates: protein
Proteins: 8XQX_A - A Chain A, Fhl1 - Chlamydomonas reinhardtii - 2 TMS; 8XQX_B - B Chain B, Fhl3 - Chlamydomonas reinhardtii - 1 TMS; 8XQX_C - C Chain C, Fhl3 - Chlamydomonas reinhardtii - 1 TMS; 8XQX_D - D Chain D, Ycf2 - Chlamydomonas reinhardtii; 8XQX_E - E Chain E, Ctap1 - Chlamydomonas reinhardtii - 1 TMS; 8XQX_F - F Chain F, Ctap6 - Chlamydomonas reinhardtii - 2 TMS; 8XQX_G - G Chain G, ARHL - Chlamydomonas reinhardtii; 8XQX_H - H Chain H, PcyA - Chlamydomonas reinhardtii - 1 TMS; 8XQX_I - I Chain I, CrTam39 - Chlamydomonas reinhardtii - 3 TMS; 8XQX_J - J Chain J, ACP - Chlamydomonas reinhardtii; 8XQX_K - K Chain K, CrTam29 - Chlamydomonas reinhardtii; 8XQX_L - L Chain L, CrTam34 - Chlamydomonas reinhardtii - 3 TMS; 8XQX_M - M Chain M, FADL - Chlamydomonas reinhardtii - 4 TMS; 8XQX_N - N Chain N, CrTam15 - Chlamydomonas reinhardtii - 1 TMS; 8XQX_O - O Chain O, CrTam49 - Chlamydomonas reinhardtii - 10 TMS; 8XQX_P - P Chain P, Ctap7 - Chlamydomonas reinhardtii; 8XQX_Q - Q Chain Q, Tic22 - Chlamydomonas reinhardtii; 8XQX_R - R Chain R, DnaJ - Chlamydomonas reinhardtii - 1 TMS; 8XQX_S - S Chain S, CrTam35 - Chlamydomonas reinhardtii; 8XQX_T - T Chain T, CrTam31 - Chlamydomonas reinhardtii